Enzyme: phosphatidylinositol-4,5-bisphosphate 3-kinase
EC 2.7.1.153
Class: Transferases > Transferring phosphorus-containing groups > Phosphotransferases with an alcohol group as acceptor
Systematic name: ATP:1-phosphatidyl-1D-myo-inositol-4,5-bisphosphate 3-phosphotransferase
Also called: type I phosphoinositide 3-kinase

## Reaction
ATP + 1-phosphatidyl-1D-myo-inositol 4,5-bisphosphate = ADP + 1-phosphatidyl-1D-myo-inositol 3,4,5-trisphosphate

## Reactions in KEGG
ATP + 1-Phosphatidyl-D-myo-inositol 4,5-bisphosphate <=> ADP + Phosphatidylinositol-3,4,5-trisphosphate (R04545)

## Substrates
ATP; 1-phosphatidyl-1D-myo-inositol 4,5-bisphosphate

## Products
ADP; 1-phosphatidyl-1D-myo-inositol 3,4,5-trisphosphate

## Pathways
Inositol phosphate metabolism (map00562)
Metabolic pathways (map01100)
Human cytomegalovirus infection (map05163)

## Comment
This enzyme also catalyses the phosphorylation of PtdIns4P to PtdIns(3,4)P2, and of PtdIns to PtdIns3P. Four mammalian isoforms are known to exist.

## Orthologs
phosphatidylinositol-4,5-bisphosphate 3-kinase catalytic subunit gamma (PIK3CG, K21289): human PIK3CG
phosphatidylinositol-4,5-bisphosphate 3-kinase catalytic subunit alpha/beta/delta (PIK3CA_B_D, K00922): human PIK3CA, PIK3CB, PIK3CD, PIK3CG

## History
EC 2.7.1.153 created 2002

## References
Vanhaesebroeck B et al. Synthesis and function of 3-phosphorylated inositol lipids. Annu Rev Biochem 70:535-602 (2001) PMID:11395417
